formate assimilation into 5,10-methylenetetrahydrofolate

Organism: Arabidopsis thaliana
Source: AraCyc 15.0

Identifier: PWY-1722
Pathway class: C1 Compound Utilization and Assimilation
Linked pathways: a 10-formyltetrahydrofolate -> 5-aminoimidazole ribonucleotide biosynthesis I; a 5,10-methylenetetrahydrofolate -> phosphopantothenate biosynthesis I -> pyrimidine deoxyribonucleotides de novo biosynthesis I
Evidence: experimental
References: PMID 14645277

Summary:
General Background

The transfer of one-carbon units is essential in several pathways of cellular metabolism. In many of these processes, one-carbon transfers are mediated by the coenzyme tetrahydrofolate (THF). Modified derivatives of THF supply the activated one-carbon units required for the biosynthesis of purines, thymidylate, L-methionine, L-histidine, (R)-pantothenate, and formylmethionyl-tRNAfmet.

Various catabolic reactions generate specific one-carbon derivatives of THF, which are then interconverted between different oxidation states. The enzymes involved are EC 6.3.4.3, formate—tetrahydrofolate ligase, EC 3.5.4.9, methenyltetrahydrofolate cyclohydrolase, and EC 1.5.1.5, methylenetetrahydrofolate dehydrogenase (NADP+). In many eukaryotes (plants excluded) these three activities are catalyzed by a single trifunctional enzyme known as the C1-THF synthase. In the yeast Saccharomyces cerevisiae it has been shown that two forms of this enzyme exist - a cytosolic enzyme, and a mitochondrial enzyme [PMID 2836393].

About this pathway in methylotrophs

Methylotrophic bacteria produce very large amounts of formaldehyde, which serves as a central intermediate in biosynthesis. It has been suggested that the formaldehyde concentration in the cytoplasm of a methylotroph would rise to 100mM in less than 1 minute if formaldehyde consumption would stop [PMID 11073907]. Several different pathways for Formaldehyde Oxidation are known in bacteria, encoded by unrelated or distantly related genes. In a pathway of major importance in methylotrophs, formaldehyde is converted to formate by enzymes that utilize the "archaea-like" cofactor tetrahydromethanopterin (H4MPT) (see formaldehyde oxidation V (H4MPT pathway)). The formate is then directed to the serine cycle for biosynthesis of metabolic building blocks.

This pathway is utilized in methylotrophs for the assimilation of the formate into 5,10-methylene-tetrahydrofolate, which is fed to the serine cycle [PMID 14645277].

Note that the tetrahydrofolate-based pathway shown here is a major biosynthetic pathway, while the tetrahydromethanopterin pathway is used mostly for the generation of reducing power and ATP.

Steps:
1. a tetrahydrofolate + ATP + formate => a 10-formyltetrahydrofolate + ADP + phosphate (EC 6.3.4.3; FORMATETHFLIG-RXN)
   enzyme: formate-tetrahydrofolate ligase, encoded by AT2G12280.1, AT2G12200.1; evidence: computational
   enzyme: formate-tetrahydrofolate ligase, encoded by AT1G50480.1; evidence: computational, experimental, PMID 12668769, 1644815
   enzyme: AT1G50480.1, encoded by AT1G50480.1; evidence: computational
   enzyme: 10-formyltetrahydrofolate synthetase, encoded by AT1G50480.1; evidence: computational, experimental, PMID 1644815, 12668769. Note: The spinach 10-formyl-THF synthetase sequence [PMID 1644815] was used to screen the Arabidopsis dbEST to select an N-terminal sequence homolog to the spinach sequence. Finally a cDNA was isolated containing an amino acid sequence conserved in other 10-formyl-THF synthetases. Unlike in other eukaryotes, where a trifunctional enzyme (C1-THF-synthase) converts 10-formyl-THF to 5,10-methylene-THF, plants have been shown to possess a monofunctional 10-formyl-THF synthetase. Furthermore, it has been demonstrated that the C1-THF synthase/SHMT pathway (which includes the 10-formyl-THF synthetase) in Arabidopsis can compensate for deficiency of serine when the primary glycine decarboxylase complex/serine hydroxymethyltransferase (GDC/SHMT) pathway is disturbed [PMID 12668769].   The 10-formyl-THF synthetase isolated from pea exhibited a strong preference for polyglutamylated substrates. The affinity increased significantly from mono (Km = 40 uM) to pentaglutamylated THF (Km = 3 uM).
   enzyme: AT2G12200.1, encoded by AT2G12200.1; evidence: computational
   enzyme: AT2G12280.1, encoded by AT2G12280.1; evidence: computational
2. a 10-formyltetrahydrofolate + H+ <=> a 5,10-methenyltetrahydrofolate + H2O (EC 3.5.4.9; METHENYLTHFCYCLOHYDRO-RXN)
   enzyme: methenyltetrahydrofolate cyclohydrolase, encoded by AT3G12290.1, AT4G00620.1, AT4G00600.1, AT2G38660.1; evidence: computational
3. a 5,10-methenyltetrahydrofolate + NADPH <=> a 5,10-methylenetetrahydrofolate + NADP+ (EC 1.5.1.5; METHYLENETHFDEHYDROG-NADP-RXN)
   enzyme: methylenetetrahydrofolate dehydrogenase (NADP+), encoded by AT4G00600.1, AT2G38660.1, AT4G00620.1, AT3G12290.1; evidence: computational

Genes (7): AT2G12280, AT2G12200, THFS, AT3G12290, EMB3127, AT4G00600, AT2G38660
